Inflammasome
Innate immunity in allergy. Kazuhiko Maeda, et al. Allergy. 2019 Sep;74(9):1660-1674. PMC6790574, F5

Inflammasome. NLRP3 forms a complex with ASC through their PYD binding each other and recruiting the CARD domain of pro‐caspase‐1. After assembly, this multimeric complex is called the inflammasome (upper box). In the canonical inflammasome assembly, ligand‐sensing NLRs (NLRP1, NLRP3, NLRP6, NAIP/NLRC4, and AIM2) (blue balloons) form multisubunit disk‐like structures comprising an inner ring and outer ring. Pro‐caspase‐1 is located in the central portion (black balloon). Activated caspase‐1 processes IL‐1β/IL‐18 and triggers proteolytic cleavage of GSDMD (brown boxes). In the noncanonical inflammasomes, caspase‐11 and caspase‐8 participate in the cytoplasmic LPS sensing pathway and Dectin‐1‐CBM signaling pathway, respectively (pink boxes). Activated caspase‐11 cleaves GSDMD similarly to caspase‐1 (red arrow). GSDMD‐derived NTD induces pore formation for pyroptosis and stimulates the NLRP3 inflammasome pathway (black arrows). Activated caspase‐8 with FADD is capable of cleaving pro‐IL‐1β/pro‐IL‐18 (red arrow). Caspase‐8 may positively regulate NLRP3 inflammasome pathway (red arrow). AIM2, absent in melanoma 2; ASC, apoptosis‐associated speck‐like protein containing a CARD; CARD, caspase‐recruitment domain; CBM, CARD9‐BCL10‐MALT1; Dectin‐1, lipopolysaccharide; GSDMD, gasdermin D; LPS, lipopolysaccharide; LTA, lipoteichoic acid; NAIP, NLR family apoptosis inhibitory protein; NLRC4, NLR family CARD domain containing 4; NLRP1, NLR family Pyrin domain containing 3; NLRP3, NLR family Pyrin domain containing 3; NLRP6, NLR family Pyrin domain containing 6; NTD, N‐terminal domain; PYD, Pyrin domain

Possible Homo sapiens genes, matched automatically to the figure's text: NLRP3, NLRC4, NAIP, AIM2, NLRP1, LTA, FADD, NLRP6, GSDMD, CTD
Possible Mus musculus genes, matched automatically to the figure's text: Nlrp3, Nlrc4, Aim2, Lta, Fadd, Nlrp6, Gsdmd
